Equation: D-maltose + acetyl-CoA = 1-O-acetylmaltose + CoA
Participants:
- D-maltose [maltose]: CHEBI:17306; formula C12H22O11, charge 0; SMILES OC[C@H]1O[C@H](O[C@H]2[C@H](O)[C@@H](O)C(O)O[C@@H]2CO)[C@H](O)[C@@H](O)[C@@H]1O
- acetyl-CoA [acetyl-CoA(4−)]: CHEBI:57288; formula C23H34N7O17P3S, charge -4; SMILES CC(=O)SCCNC(=O)CCNC(=O)[C@H](O)C(C)(C)COP(=O)([O-])OP(=O)([O-])OC[C@H]1O[C@@H](n2cnc3c(N)ncnc32)[C@H](O)[C@@H]1OP(=O)([O-])[O-]
- 1-O-acetylmaltose: CHEBI:13714; formula C14H24O12, charge 0; SMILES CC(=O)OC1O[C@H](CO)[C@@H](O[C@H]2O[C@H](CO)[C@@H](O)[C@H](O)[C@H]2O)[C@H](O)[C@H]1O
- CoA [coenzyme A(4−)]: CHEBI:57287; formula C21H32N7O16P3S, charge -4; SMILES CC(C)(COP(=O)([O-])OP(=O)([O-])OC[C@H]1O[C@@H](n2cnc3c(N)ncnc32)[C@H](O)[C@@H]1OP(=O)([O-])[O-])[C@@H](O)C(=O)NCCC(=O)NCCS
Reaction SMILES (left to right): OC[C@H]1O[C@H](O[C@H]2[C@H](O)[C@@H](O)C(O)O[C@@H]2CO)[C@H](O)[C@@H](O)[C@@H]1O.CC(=O)SCCNC(=O)CCNC(=O)[C@H](O)C(C)(C)COP(=O)([O-])OP(=O)([O-])OC[C@H]1O[C@@H](N2C=NC3=C2N=CN=C3N)[C@H](O)[C@@H]1OP(=O)([O-])[O-]>>CC(=O)OC1O[C@H](CO)[C@@H](O[C@H]2O[C@H](CO)[C@@H](O)[C@H](O)[C@H]2O)[C@H](O)[C@H]1O.CC(C)(COP(=O)([O-])OP(=O)([O-])OC[C@H]1O[C@@H](N2C=NC3=C2N=CN=C3N)[C@H](O)[C@@H]1OP(=O)([O-])[O-])[C@@H](O)C(=O)NCCC(=O)NCCS
Status: approved, chemically balanced.

Enzymes curated in Swiss-Prot (2 proteins, 2 organisms):
- Escherichia coli (strain K12): maa (P77791; experimental; PMID:12731863, PMID:1856235)
- Bacillus subtilis (strain 168): maa (P37515; by similarity)

Literature: PMID:12731863, PMID:1856235

Enzyme classification: EC 2.3.1.79, maltose O-acetyltransferase
Gene Ontology function: GO:0008925 maltose O-acetyltransferase activity
Cross-references: EcoCyc MALTACETYLTRAN-RXN; MetaCyc MALTACETYLTRAN-RXN; KEGG R01556
Rhea entry RHEA:10456.
